3',8'-LD1
KEGG glycan G00064
Also called: (Gal)2 (Glc)1 (GlcNAc)1 (Neu5Ac)2 (Cer)1

Properties:
Mass: 1272.1 (Cer)
Composition: (Gal)2 (Glc)1 (GlcNAc)1 (Neu5Ac)2 (Cer)1

Reactions:
CMP-N-acetylneuraminate + Sialyl-3-paragloboside <=> CMP + 3',8'-LD1 (R06032, EC 2.4.3.8)

Pathways:
Glycosphingolipid biosynthesis - lacto and neolacto series (map00601)

Classification:
Lipids > SP  Sphingolipids > SP06 Acidic glycosphingolipids > SP0601 Gangliosides

Comment:
Same as: C22486

Cross-references:
CCSD:  989 8609 11865 14454 16688 17008 18929 18951 19299 22178 22182
22199 22212 22224 27264 28508 29280 30742 35938 37239 38635
49463
GlycomeDB: 1850
JCGGDB: JCGG-STR009148
LipidBank: GSG1120
